CLCN3 (chloride channel 3)
Signalling relations curated in SPIKE. Organism: Homo sapiens.

- Interacts with: CFTR [PMID 12471024]; CLCN3 [PMID 12471024]; CLCN3 [PMID 12471024]; NHERF1 (Y2H) [PMID 12471024, 17145710]; PDZK1 [PMID 12471024]; GOPC (Y2H) [PMID 12471024, 17145710]